Lipoic acid metabolism (KEGG pathway; reactions matched in BKMS-react)

- lipoate-protein ligase (EC 6.3.1.20) [Saccharomyces cerevisiae S288C AIM22; Escherichia coli K-12 lplA; Bacillus subtilis subsp. subtilis str. 168 lplJ]; no enzyme assigned: ATP + (R)-lipoate = lipoyl-AMP + diphosphate
   note: natural substrates
   ids: KEGG R07770; MetaCyc RXN-8654; BRENDA BR48678
Gene names in square brackets are Swiss-Prot proteins with that EC number.